Compound: CDP-N-methylethanolamine
KEGG compound C03486

Properties
Formula: C12H22N4O11P2
Exact mass: 460.0760
Mol weight: 460.27

Reactions
CTP + N-Methylethanolamine phosphate <=> Diphosphate + CDP-N-methylethanolamine (R03375, EC 2.7.7.57)

Cross-references
PubChem: 6298
ChEBI: 15868
J-GLOBAL: J2.066.948I
